Cdk13 (MGI:MGI:1916812)
Organism: Mus musculus
Type: Gene Ontology causal activity model

Annotated activities:
- Cdk13 has cyclin binding [sequence orthology: GO_REF:0000008]
- Cdk13 acts causally upstream of or within negative regulation of stem cell differentiation [mutant phenotype: PMID 22547058]
- Cdk13 has protein kinase binding [direct assay: PMID 22547058]
Other statements:
- Cdk13 (part of cyclin K-CDK13 complex) [sequence orthology: GO_REF:0000008]